MNXR187123: reaction in the MetaNetX namespace

Reaction: hexadecanoate + hn = CO2 + pentadecane
Not balanced or not checked.
Compounds:
- hexadecanoate (MNXM108; chebi:7896), C16H31O2, charge -1, SMILES CCCCCCCCCCCCCCCC(=O)[O-]
- hn (MNXM162292; keggC:C00205)
- CO2 (MNXM13; chebi:16526), CO2, charge 0, SMILES O=C=O
- pentadecane (MNXM725163; chebi:28897), C15H32, charge 0, SMILES CCCCCCCCCCCCCCC

The same reaction in each source database:
- ModelSEED rxn46862: H+ + Palmitate + hn = CO2 + Pentadecane
